CCDC88A (coiled-coil domain containing 88A)
Signalling relations curated in SPIKE. Organism: Homo sapiens.

- Interacts with: NDEL1 (Y2H) [PMID 17043677, 17145710]; EIF6 (IP) [PMID 17353931]; PRKAB1 (Y2H) [PMID 17145710, 17353931]; HLA-B (IP) [PMID 17353931]; PAK2 (IP) [PMID 17353931]; TRAF6 (IP) [PMID 17353931]; DISC1 (Y2H) [PMID 17043677, 17145710]